EC 3.1.1.112: isoamyl acetate esteras (BRENDA)

Fukuda, K.; Kiyokawa, Y.; Yanagiuchi, T.; Wakai, Y.; Kitamoto, K.; Inoue, Y.; Kimura, A. Purification and characterization of isoamyl acetate-hydrolyzing esterase encoded by the IAH1 gene of Saccharomyces cerevisiae from a recombinant Escherichia coli (2000), Appl. Microbiol. Biotechnol., 53, 596-600 .
Organisms: Saccharomyces cerevisiae
Protein: IAH1 (P41734)
Substrates and products: 2-methylpropyl acetate + H2O -> 2-methylpropanol + acetate; 3-methylbutyl acetate + H2O -> 3-methylbutanol + acetate (about 80% of the activity with 2-methylpropyl acetate); isopropyl acetate + H2O -> isopropanol + acetate (about 70% of the activity with 2-methylpropyl acetate); N-propyl acetate + H2O -> n-propanol + acetate (about 85% of the activity with 2-methylpropyl acetate)
Activators (+): 2-mercaptoethanol (1 mM, 143% of initial activity); dithiothreitol (1 mM, 160% of initial activity); EDTA (1 mM, 133% of initial activity)
Inhibitors (-): 4-chloromercuribenzoate (0.1 mM, 40% residual activity); diisopropyl fluorophosphate (0.1 mM, no residual activity); Hg2+ (1 mM, no residual activity); iodoacetamide (1 mM, no residual activity); Triton X-100 (1%, 72% residual activtiy)
KM: 15.3 mM for 2-methylpropyl acetate (pH 7.0, 25°C); 40.3 mM for 3-methylbutyl acetate (pH 7.0, 25°C)
Subunits: x * 28000, SDS-PAGE, x * 37305, calculated from sequence
Cloning: expression in Escherichia coli
Purification: recombinant protein
Names used: IAH1

Ma, J.; Lu, Q.; Yuan, Y.; Ge, H.; Li, K.; Zhao, W.; Gao, Y.; Niu, L.; Teng, M. Crystal structure of isoamyl acetate-hydrolyzing esterase from Saccharomyces cerevisiae reveals a novel active site architecture and the basis of substrate specificity (2011), Proteins, 79, 662-668 .
Organisms: Saccharomyces cerevisiae
Protein: IAH1 (P41734)
Substrates and products: 4-nitrophenyl acetate + H2O -> 4-nitrophenol + acetate; 4-nitrophenyl decanoate + H2O -> 4-nitrophenol + decanoate (very poor substrate); 4-nitrophenyl hexanoate + H2O -> 4-nitrophenol + hexanoate (poor substrate)
Crystal structure: to 1.6 A resolution, space group P21, with unit-cell parameters a 71.5 A, b 44.6 A, c 81.8 A, and beta 114.4°
Cloning: expression in Escherichia coli